yahDEFG
Escherichia coli K-12 MG1655, RegulonDB 14.5

Location: 335280-339743, forward strand
Promoter sequences: the transcription start is the capital letter

Genes in order:
1. yahD (b0318): ankyrin repeat-containing protein YahD
2. yahE (b0319): DUF2877 domain-containing protein YahE
3. yahF (b0320): putative acyl-CoA synthetase YahF
4. yahG (b0321): DUF1116 domain-containing protein YahG

Transcription units:
- yahD, yahE, yahF, yahG. Weak evidence.
- yahE, from promoter yahEp (sigma54), start -186 from yahE, sequence cagaccaaccatgtaggctggacgccgctactggaagcgattgtgcttaatgatggtggtAttaaacagcaggcgattgtg. Unrated evidence.
